phosphopantothenate biosynthesis I

Organisms with evidence: Arabidopsis thaliana
Source: PlantCyc 17.0

Reactions in order:
1. a 5,10-methylenetetrahydrofolate + 3-methyl-2-oxobutanoate + H2O <=> 2-dehydropantoate + a tetrahydrofolate (EC 2.1.2.11; 3-CH3-2-OXOBUTANOATE-OH-CH3-XFER-RXN)
   enzyme: ketopantoate hydroxymethyltransferase [Arabidopsis thaliana], encoded by PANB2 (AT3G61530); evidence: PMID 14675432. Note: The Arabidopsis thaliana PANB2 gene was shown to complement the E. coli panB mutant Hfr3000 YA139 (deficient in ketopantoate hydroxymethyltransferase) as effectively as the wildtype E. coli panB gene.
   enzyme: ketopantoate hydroxymethyltransferase [Arabidopsis thaliana], encoded by PANB1 (AT2G46110); evidence: PMID 14675432. Note: The Arabidopsis thaliana PANB1 gene was shown to complement the E. coli panB mutant Hfr3000 YA139 (deficient in ketopantoate hydroxymethyltransferase) as effectively as the wildtype E. coli panB gene.
2. 2-dehydropantoate + NADPH + H+ => (R)-pantoate + NADP+ (EC 1.1.1.169; 2-DEHYDROPANTOATE-REDUCT-RXN)
   no enzyme is linked to this step in the database
3. β-alanine + (R)-pantoate + ATP => H+ + (R)-pantothenate + pyrophosphate + AMP (EC 6.3.2.1; PANTOATE-BETA-ALANINE-LIG-RXN)
   enzyme: pantoate:β-alanine ligase [Lotus japonicus], gene not recorded; activated by palmitate; inhibited by (R)-pantoate (uncompetitive); evidence: PMID 10417331. Note: The gene Lotus japonicus PANC encoding the homodimeric pantothenate synthetase (PS) was isolated and expressed in panC- Escherichia coli strain (AT1371). Optimal activity of the recombinant protein was found at pH 7.5. A sharp decrease in activity is observed towards more acidic pH (nil at pH 7.0), whereas only a slight decrease is observed towards higher pH (75% activity left at pH 9.0). This pH optimum is surprising as the protein is postulated to be in the cytosol of plant cells, which has a pH of about neutral. The steady-state kinetics of the recombinant enzyme shows normal saturation kinetics for β-alanine, whereas pantoate inhibits the enzyme at concentrations above about 0.5 mM. The Km*app of pantoate at saturating β-alanine concentration was 44 μM. The Km*app of β-alanine is dependent on pantoate concentration and is 441 μM at 20 mM pantoate and 986 μM at 0.5 mM pantoate. However, the ratio of Vmax/Km*app for β-alanine remains essentially unchanged. Pantothenate and oxopantoate have no inhibitory effect.
   enzyme: pantoate:β-alanine ligase [Arabidopsis thaliana], encoded by PANC (AT5G48840); evidence: PMID 14675432. Note: The Arabidopsis thaliana PANC gene was shown to complement the E. coli panC mutant AT1371 (deficient in pantoate:β-alanine ligase) albeit slightly less effectively than the wildtype E. coli gene.
4. (R)-pantothenate + ATP => H+ + (R)-4'-phosphopantothenate + ADP (EC 2.7.1.33; PANTOTHENATE-KIN-RXN)
   enzyme: pantothenate kinase [Arabidopsis thaliana], encoded by AT4G32180
   enzyme: pantothenate kinase 1 [Arabidopsis thaliana], encoded by AtCoaA (AT1G60440)

Genes (5): PANB2, PANB1, PANC, AT4G32180, AtCoaA

Identifier: PANTO-PWY
Pathway class: Phosphopantothenate Biosynthesis
Part of: superpathway of pantothenate and coenzymeA biosynthesis; superpathway of coenzyme A biosynthesis II (plants)
Linked pathways: (R)-pantothenate -> coenzyme A biosynthesis I (bacteria); L-valine -> L-valine biosynthesis; β-alanine -> uracil degradation I (reductive) -> β-alanine biosynthesis I -> β-alanine biosynthesis II
References: PMID 11154694, 19266201, 16232925, 11153265, 14675432

Summary:
Pantothenate (vitamin B5) is the universal precursor for the synthesis of the 4'-phosphopantetheine moiety of coenzyme A and acyl carrier protein. Only plants and microorganisms can synthesize pantothenate de novo. In contrast to the bacterial biosynthesis of pantothenate (phosphopantothenate biosynthesis I), plant pathways for pantothenate formation are incomplete. Feeding studies in Pisum sativum leaf discs support the existence of a similar biosynthesis pathway of pantothenate via pantoate: when fed with [14C]valine, the radiolabel was incorporated into α-oxoisovalerate, oxopantoate and pantoate. A number of enzymes involved in pantothenate biosynthesis have recently been studied in Arabidopsis through complementation experiments using E.coli pantothenate biosynthetic mutants [PMID 14675432]. The origin of plant β-alanine is uncertain but appears to be different from that of bacteria which synthesize it from L-aspartate. Instead plants seem to produce β-alanine from a variety of other sources, like polyamines, uracil and propionate (see β-alanine biosynthesis II).
